A KEGG ortholog group

The ortholog described above: transmembrane protein 14
KEGG ortholog K28766
Symbol: TMEM14

## Genes in model organisms
* Homo sapiens (human): TMEM14A, TMEM14C, TMEM14B
* Drosophila melanogaster (fruit fly): CG5532
* Rattus norvegicus (rat): Tmem14cl1, Tmem14c, Tmem14a
